Complement activation pathways
Advances in complement research: from pathophysiology to precision medicine. Joshua M. Thurman, et al. Physiology (Bethesda). 2025 Dec 31;NA(NA). PMC12867563, F1

The complement cascade is activated through three pathways. A) The classical pathway is activated when C1q binds to target ligands, including clustered IgG and IgM. Activation leads to cleavage of C4 and C2. Fragments of these proteins, C4b and C2b, combine to create a C3-covertase (C4b2b). The C3-convertase cleaves C3, generating C3a and C3b. The production of additional C3b can then generate a C5-convertase (C4b2b3b).B) The lectin pathway is activated when mannose binding lectin, collectins-10 and −11, or ficolins-1, −2, or −3 bind to target glycans. Once bound, these proteins activate the MBL-associated serine proteases (MASPs), which cleave C2 and C4, generating a C3-convertase (C4b2b). Production of additional C3b can then generate a C5-convertase (C4b2b3b). C) Generation of C3b enables formation of the alternative pathway C3-convertase (C3bBb). The C3b in this convertase can be generated by tick-over, direct enzymatic cleavage of C3, or by activation of the classical and lectin pathways. C3b generated through the alternative pathway, itself, can form additional C3-convertase and amplify complement activation. Production of additional C3b can then generate a C5-convertase (C3bBbC3b). D) Generation of C5-convertase by the classical, lectin, and alternative pathways causes cleavage of C5. Cleavage of C5 produces C5a and C5b, and C5b generation initiates formation of C5b-9, the “membrane attack complex.”

Automatic matches of the figure's words to Homo sapiens gene names (unchecked): C1R, C1S, C2, C3, C5
